TOP2B-dsDNA (Topoisomerase IIB-5'dsDNA)
Signalling relations curated in SPIKE. Organism: Homo sapiens.
Topoisomerase II (Top2) activity involves an intermediate in which the topoisomerase is covalently bound to a DNA double-strand break via a 5'-phosphotyrosyl bond. Altho

Complex with members: dsDNA, TOP2B